Pathway: glycogen biosynthesis
Organism: Shigella boydii serotype 4 (strain Sb227)

Class: Glycan biosynthesis

Member: Glycogen synthase, gene glgA (SBO_3427), UniProt Q31VJ4, EC 2.4.1.21
  [(1->4)-alpha-D-glucosyl](n) + ADP-alpha-D-glucose = [(1->4)-alpha-D-glucosyl](n+1) + ADP + H(+) [RHEA:18189]
  Evidence for the pathway: by sequence model
Member: 1,4-alpha-glucan branching enzyme GlgB, gene glgB (SBO_3430), UniProt Q31VJ1, EC 2.4.1.18
  Transfers a segment of a (1->4)-alpha-D-glucan chain to a primary hydroxy group in a similar glucan chain.
  Function: Catalyzes the formation of the alpha-1,6-glucosidic linkages in glycogen by scission of a 1,4-alpha-linked oligosaccharide from growing alpha-1,4-glucan chains and the subsequent attachment of the oligosaccharide to the alpha-1,6 position.
  Evidence for the pathway: by sequence model
Member: Glucose-1-phosphate adenylyltransferase, gene glgC (SBO_3428), UniProt Q31VJ3, EC 2.7.7.27
  alpha-D-glucose 1-phosphate + ATP + H(+) = ADP-alpha-D-glucose + diphosphate [RHEA:12120]
  Regulation: Allosterically activated by fructose-1,6-bisphosphate (F16BP) and inhibited by AMP.
  Evidence for the pathway: by sequence model
